Mycolic acid biosynthesis in Mycobacterium tuberculosis (strain ATCC 25177 / H37Ra)

Class: Lipid metabolism

Member: Cyclopropane mycolic acid synthase 1, gene cmaA1 (MRA_3431), UniProt A5U866, EC 2.1.1.79
  a 1-acyl-2-(9Z)-enoyl-sn-glycero-3-phospholipid + S-adenosyl-L-methionine = a 1-acyl-2-(9-cyclopronane)-acyl-sn-glycero-3-phospholipid + S-adenosyl-L-homocysteine + H(+) [RHEA:11988] PMID:7604045
  Location: Cytoplasm
  Evidence for the pathway: curator inference (PMID:7604045)
Member: Mycobacterial beta-ketoacyl-[acyl-carrier-protein] synthase III, gene fabH (MRA_0540), UniProt A5TZR3, EC 2.3.1.301
  dodecanoyl-CoA + malonyl-[ACP] + H(+) => 3-oxotetradecanoyl-[ACP] + CO2 + CoA [RHEA:43640]
  Location: Cytoplasm
  Evidence for the pathway: by sequence model
Member: Mycolic acid methyltransferase MmaA1, gene mmaA1 (MRA_0656), UniProt A5U030, EC 2.1.1.-
  Function: Involved in the conversion of a cis-olefin into a trans-olefin with concomitant introduction of an allylic methyl branch at the proximal position of the precursor to both the methoxy and ketomycolic acids. It directly affects the cis- to trans ratio and indirectly affects the keto to methoxy ratio (By similarity).
Member: Cyclopropane mycolic acid synthase MmaA2, gene mmaA2 (MRA_0655), UniProt A5U029, EC 2.1.1.79
  a 1-acyl-2-(9Z)-enoyl-sn-glycero-3-phospholipid + S-adenosyl-L-methionine = a 1-acyl-2-(9-cyclopronane)-acyl-sn-glycero-3-phospholipid + S-adenosyl-L-homocysteine + H(+) [RHEA:11988] PMID:8917504
  Function: Catalyzes the conversion of a double bond to a cis cyclopropane ring at the distal position of an alpha mycolic acid via the transfer of a methylene group from S-adenosyl-L-methionine. MmaA2 also catalyzes the biosynthesis of the cis-cyclopropanated methoxymycolates. Cyclopropanated mycolic acids are key factors participating in cell envelope permeability, host immunomodulation and persistence.
  Evidence for the pathway: curator inference (PMID:8917504)
Member: Methoxy mycolic acid synthase MmaA3, gene mmaA3 (MRA_0654), UniProt A5U028, EC 2.1.1.-
  Function: Involved in the biosynthesis of methoxymycolic acid. It catalyzes the O-methylation of the hydroxy group of the hydroxymycolate to form a methyl ether.
Member: Hydroxymycolate synthase MmaA4, gene mmaA4 (MRA_0653), UniProt A5U027, EC 2.1.1.-
  Function: Involved in the biosynthesis of hydroxymycolate, a common precursor of oxygenated mycolic acids (methoxymycolate and ketomycolate). Probably transfers a methyl group from the S-adenosylmethionine (SAM) cofactor and, subsequently or simultaneously, a water molecule onto the double bound of ethylene substrates, leading to the formation of the hydroxylated product, at the distal position.
